IOC3 (SGD:S000001909)
Organism: Saccharomyces cerevisiae S288C
Type: Gene Ontology causal activity model

Annotated activities:
- IOC3 acts in sister chromatid cohesion [PMID 27185881]
Other statements:
- IOC3 (contributes to ATP hydrolysis activity) [PMID 12482963]
- IOC3 (contributes to DNA binding) [PMID 12482963]
- IOC3 (contributes to nucleosome binding) [PMID 12482963]
- IOC3 (part of Isw1a complex) [PMID 12482963]